RNU7-141P (Homo sapiens): relations recorded in Comparative Toxicogenomics Database

RNU7-141P is affected by Glyphosate [PMID 28711546].